Reaction: CDP (MNXM1102191) + ADP (MNXM40333) + Phytyl diphosphate (MNXM741282) = CTP (MNXM1103718) + phytol (MNXM2712) + ATP (MNXM3)
Not balanced or not checked.
Compounds:
- CDP (MNXM1102191; chebi:58069), C9H12N3O11P2, charge -3, SMILES NC1=NC(=O)N([C@@H]2O[C@H](COP(=O)([O-])OP(=O)([O-])[O-])[C@@H](O)[C@H]2O)C=C1
- ADP (MNXM40333; chebi:456216), C10H12N5O10P2, charge -3, SMILES NC1=NC=NC2=C1N=CN2[C@@H]1O[C@H](COP(=O)([O-])OP(=O)([O-])[O-])[C@@H](O)[C@H]1O
- Phytyl diphosphate (MNXM741282; biggM:phdp)
- CTP (MNXM1103718; chebi:37563), C9H12N3O14P3, charge -4, SMILES NC1=NC(=O)N([C@@H]2O[C@H](COP(=O)([O-])OP(=O)([O-])OP(=O)([O-])[O-])[C@@H](O)[C@H]2O)C=C1
- phytol (MNXM2712; chebi:17327), C20H40O, charge 0, SMILES C/C(=C\CO)CCC[C@H](C)CCC[C@H](C)CCCC(C)C
- ATP (MNXM3; chebi:30616), C10H12N5O13P3, charge -4, SMILES NC1=NC=NC2=C1N=CN2[C@@H]1O[C@H](COP(=O)([O-])OP(=O)([O-])OP(=O)([O-])[O-])[C@@H](O)[C@H]1O

The same reaction in each source database:
- BiGG: ADP C10H12N5O10P2 + CDP C9H12N3O11P2 + H+ + Phytyl diphosphate = ATP C10H12N5O13P3 + CTP C9H12N3O14P3 + Phytol

Names: Phytol kinase

Source identifiers: BiGG PHYTK
MetaNetX MNXR160714
